SNRPB: pathway-derived functional interactions
Reactome functional interaction network. Organism: Homo sapiens.

SNRPB acts on [catalysis, same complex, shared input] ACIN1, AQR, BCAS2, BUD13, BUD31, C9ORF78, CACTIN, CASC3, CCAR1, CCDC12, CDC40, CDC5L, CHERP, CRNKL1, CTNNBL1, CWC15, CWC22, CWC25, CWC27, CWF19L2, DDX41, DDX42, DDX46, DHX16, DHX35, DHX38, DHX8, DNAJC8, EIF4A3, FAM32A, FAM50A, GCFC2, GPATCH1, GPKOW, HSPA8, ISY1, LENG1, MAGOH, MAGOHB, MFAP1, NKAP, NSRP1, PHF5A, PLRG1, PNN, PPIE, PPIG, PPIL1, PPIL2, PPIL3, PPIL4, PPP1R8, PPWD1, PRCC, PRKRIP1, PRPF18, PRPF19, PRPF38A, PUF60, RBM17, RBM22, RBM5, RBM8A, RBMX2, RNF113A, RNPS1, SAP18, SDE2, SF3A1, SF3A2, SF3A3, SF3B1, SF3B2, SF3B3, SF3B4, SF3B5, SF3B6, SLU7, SMNDC1, SNIP1, SNRPA1, SNRPB2, SNRPN, SNW1, STEEP1, SYF2, TCERG1, TFIP11, U2SURP, UBL5, UPF3B, WBP4, WDR70, XAB2, YJU2, ZMAT2, ZNF830.
SNRPB acts on and is acted on by [catalysis, same complex, shared input] DDX5, DHX15, DHX9, FUS, GTF2F1, GTF2F2, HNRNPA1, HNRNPA2B1, HNRNPA3, HNRNPC, HNRNPD, HNRNPF, HNRNPH1, HNRNPH2, HNRNPK, HNRNPL, HNRNPM, HNRNPR, HNRNPU, HTATSF1, LUC7L3, NCBP1, NCBP2, PCBP1, PCBP2, POLR2A, POLR2B, POLR2C, POLR2D, POLR2E, POLR2F, POLR2G, POLR2H, POLR2I, POLR2J, POLR2K, POLR2L, PQBP1, PRPF40A, PTBP1, RBM10, RBM25, RBM39, RBM7, RBMX, SF1, SNRNP70, SNRPA, SNRPC, SNRPD1, SNRPD2, SNRPD3, SNRPE, SNRPF, SNRPG, SRRM2, SRRT, SRSF1, SRSF10, SRSF11, SRSF12, SRSF2, SRSF3, SRSF4, SRSF5, SRSF6, SRSF7, SRSF8, SRSF9, SUGP1, TRA2B, U2AF1, U2AF1L4, U2AF2, WBP11, YBX1.
SNRPB is acted on by [activation] AAAS, NDC1, NUP107, NUP133, NUP153, NUP155, NUP160, NUP188, NUP205, NUP210, NUP214, NUP35, NUP37, NUP42, NUP43, NUP50, NUP54, NUP58, NUP62, NUP85, NUP88, NUP93, NUP98, POM121, POM121C, RAE1, RANBP2, SEC13, SEH1L, TPR.
SNRPB is acted on by [catalysis] CLNS1A, PRMT5, TGS1, WDR77.
SNRPB is functionally linked, without direction, to [same complex, shared input] ALYREF, DDX20, DDX23, DDX39B, EFTUD2, GEMIN2, GEMIN4, GEMIN5, GEMIN6, GEMIN7, GEMIN8, IK, LSM2, LSM3, LSM4, LSM5, LSM6, LSM7, LSM8, MTREX, PDCD7, PPIH, PRP4K, PRPF3, PRPF31, PRPF4, PRPF6, PRPF8, RBM42, RNPC3, SART1, SLBP, SMN1, SMU1, SNRNP200, SNRNP25, SNRNP27, SNRNP35, SNRNP40, SNRNP48, SNU13, SNUPN, SRRM1, TXNL4A, USP39, ZCRB1, ZMAT5, ZRSR2.
SNRPB is functionally linked, without direction, to [same complex] CD2BP2, CLP1, CPSF1, CPSF2, CPSF3, CPSF4, CPSF6, CPSF7, CSTF1, CSTF2, CSTF2T, CSTF3, ELAVL1, ELAVL2, FIP1L1, HNRNPA0, HNRNPUL1, LSM10, LSM11, NUDT21, PABPN1, PAPOLA, PCF11, SYMPK, WDR33, ZNF473.